SynGO synapse annotation of Prickle2
GO-CAM causal activity model. Organism: Mus musculus.
Rationale: Figure 1: superresolution microscopy (3D-STORM) showed that both PK1 (Prickle1) and PK2 (Prickle2) were predominantly colocalized with the postsynaptic marker, PSD-95, but not with the presynaptic marker, Bassoon (Fig. 1A and movies S1 to S4). "Although we were not able to pinpoint the exact information of how PK1 and PK2 are colocalized in synapses, we conclude that there is a considerable overlap of the distribution of PK1 and PK2 in synapses.". Experimental description: All experiments were performed on mice. M&M: "Dissociated hippocampal neurons were prepared from embryonic day 18 (E18) mouse hippocampi" antibodies: anti-PK1 (Proteintech, 22589-1-AP) anti-PK2 (Millipore Sigma, MABN1529)
Gene products: Prickle2

Annotated activities:
1. activity of Prickle2 [PMID 34613779]
   occurs in: postsynaptic density [PMID 34613779]